Pathway figure: MGDG synthesis within the pulse-chase experiment
Paper: Metabolically Distinct Pools of Phosphatidylcholine Are Involved in Trafficking of Fatty Acids out of and into the Chloroplast for Membrane Production. Nischal Karki, et al. Plant Cell. 2019 Nov;31(11):2768-2788. PMC6881139, Figure 11
Automatic matches of the figure's words to Homo sapiens gene names (unchecked): TRAF3IP2, LPCAT1, FANCD2, FAS, GYPC, LPA, PCSK7, LPCAT2, PC, SLC38A3, SLC38A5

Caption: Models of [14C]Acetate Pulse-Chase Labeling of MGDG Synthesis in act1 and act1 lpcat1 lpcat2 Leaves.The models indicate the relative rate of labeled fatty acid flux through the eukaryotic pathway of MGDG synthesis within the pulse-chase experiment. Red solid lines represent initial reactions, blue large dashed lines represent the next set of reactions labeled over time, and the green small dashed lines represent the slowest set of reactions labeled over time within each model. Likewise, for the DAG, PC, and MGDG pools, the major labeled stereochemical position at various time points is indicated by the position noted with an asterisk and color coding the same as the lines. No specific time points are intended, and each model color coding is independent from the others, representing only relative labeling within each model.(A) act1.(B) act1 lpcat1 lpcat2 with no PC acyl chain removal from residual acyl-editing mechanisms.(C) act1 lpcat1 lpcat2 with compensating acyl-editing reactions that lead to acyl chain removal from PC and incorporation into the acyl-CoA pool, and the switching of PC labeled stereochemistry from sn-1 to sn-2.
